Pathway figure: Levetiracetam Mechanisms of Action: From Molecules to Systems
Paper: Levetiracetam Mechanisms of Action: From Molecules to Systems. Itzel Jatziri Contreras-García, et al. Pharmaceuticals (Basel). 2022 Apr;15(4):475. PMC9030752, F7
Text mining of the figure suggests these Homo sapiens genes: HDAC4, HDAC6, HDAC1, HDAC3

Caption: Anti-inflammatory effect of LEV. Seizures induces the activation of microglia, which in turn releases proinflammatory mediators, such as TNF-α, IL-1β, IL-6, etc. These cytokines promote the brain blood– brain barrier (BBB) damage and sustained neuronal inflammation leading to seizures and neurodegeneration, which activates further inflammation, establishing a vicious circle. The anti-inflammatory mechanism of LEV may be related to the voltage-activated Ca2+ channel inhibition present in the microglia (purple cell). This results in glia non-activation and thus the attenuation of inflammation. LEV also inhibits the JAK2-STAT3 signaling pathway. LEV can act as an HDAC inhibitor promoting the transcription of antioxidant and cytoprotective genes, restoring the oxidation–reduction balance.
